Two reversing pathways between the vehicle and baicalin groups
Systemic Revealing Pharmacological Signalling Pathway Networks in the Hippocampus of Ischaemia-Reperfusion Mice Treated with Baicalin. Haixia Li, et al. Evid Based Complement Alternat Med. 2013;2013:630723. PMC3870072, F3

Two reversing pathways between the vehicle and baicalin groups. (a) Neurophysiological process: NMDA-dependent postsynaptic long-term potentiation in CA1 hippocampal neurons' pathway. (b) G-protein signalling: regulation of p38 and JNK signalling pathway.

Text mining of the figure suggests these Homo sapiens genes: HRAS, SHE, GRB2, OTP, 108348016, CA1, CAT, MEF2C, CDC42
